# malate dehydrogenase (MAE1, UniProt P36013)

Organism: Saccharomyces cerevisiae S288C
EC: 1.1.1.38

## Reactions catalysed
Pyruvic acid + Carbon dioxide + NADH + Hydrogen Ion <=> L-Malic acid + NAD
NADH + Hydrogen Ion + Oxalacetic acid <=> L-Malic acid + NAD